RHEA:25037: O-phosphoseryl-tRNA(Sec) kinase

Enzyme classification: EC 2.7.1.164, O-phosphoseryl-tRNA(Sec) kinase
Equation: L-seryl-tRNA(Sec) + ATP = O-phospho-L-seryl-tRNA(Sec) + ADP
Left side:
- L-seryl-tRNA(Sec): GENERIC:9742; reactive part 3'-(L-seryl)adenylyl group (CHEBI:78533)
- ATP [ATP(4−)]: CHEBI:30616; formula C10H12N5O13P3, charge -4; SMILES Nc1ncnc2c1ncn2[C@@H]1O[C@H](COP(=O)([O-])OP(=O)([O-])OP(=O)([O-])[O-])[C@@H](O)[C@H]1O
Right side:
- O-phospho-L-seryl-tRNA(Sec): GENERIC:9947; reactive part 3'-(O-phosphonato-L-seryl)adenylyl group (CHEBI:78551)
- ADP [ADP(3−)]: CHEBI:456216; formula C10H12N5O10P2, charge -3; SMILES Nc1ncnc2c1ncn2[C@@H]1O[C@H](COP(=O)([O-])OP(=O)([O-])[O-])[C@@H](O)[C@H]1O
Reaction SMILES (left to right): *P(=O)([O-])OC[C@H]1O[C@@H](N2C=NC3=C2N=CN=C3N)[C@H](O)[C@@H]1OC(=O)[C@@H](N)CO.NC1=NC=NC2=C1N=CN2[C@@H]1O[C@H](COP(=O)([O-])OP(=O)([O-])OP(=O)([O-])[O-])[C@@H](O)[C@H]1O>>*P(=O)([O-])OC[C@H]1O[C@@H](N2C=NC3=C2N=CN=C3N)[C@H](O)[C@@H]1OC(=O)[C@@H]([NH3+])COP(=O)([O-])[O-].NC1=NC=NC2=C1N=CN2[C@@H]1O[C@H](COP(=O)([O-])OP(=O)([O-])[O-])[C@@H](O)[C@H]1O
Status: approved, chemically balanced.
Gene Ontology function: GO:0043915 L-seryl-tRNA(Sec) kinase activity
Cross-references: KEGG R08223; MetaCyc RXN-10038

Enzymes curated in Swiss-Prot (5 proteins, 5 organisms):
- Mus musculus (Mouse): Pstk, L-seryl-tRNA(Sec) kinase (Q8BP74; experimental; PMID:15317934)
- Homo sapiens (Human): PSTK, L-seryl-tRNA(Sec) kinase (Q8IV42; by similarity)
- Methanocaldococcus jannaschii (strain ATCC 43067 / DSM 2661 / JAL-1 / JCM 10045 / NBRC 100440) (Methanococcus jannaschii): pstK, L-seryl-tRNA(Sec) kinase (Q58933)
- Methanococcus maripaludis (strain DSM 14266 / JCM 13030 / NBRC 101832 / S2 / LL): pstK, L-seryl-tRNA(Sec) kinase (Q6LX62)
- Methanopyrus kandleri (strain AV19 / DSM 6324 / JCM 9639 / NBRC 100938): pstK, L-seryl-tRNA(Sec) kinase (Q8TUS5)

Literature: PMID:15317934, PMID:16201757
